SYNCRIP: innate immunity interactions
Curated in InnateDB. Organism: Homo sapiens.

EEB physically associates with SYNCRIP (physical association). anti bait coimmunoprecipitation, epithelial cell, prostate gland, PMID 24457600
RNF2 (RING1B) physically associates with SYNCRIP (physical association). anti bait coimmunoprecipitation, epithelial cell, prostate gland, PMID 24457600